Relations of Homo sapiens PRAMENP in Comparative Toxicogenomics Database, through Pathway Commons

PRAMENP is affected by benzo[a]pyrene [PMID 32234424].